Pathway: poly(ribitol phosphate) teichoic acid biosynthesis
Organism: Staphylococcus aureus (strain NCTC 8325 / PS 47)

Class: Cell wall biogenesis

Member: N-acetylglucosaminyldiphosphoundecaprenol N-acetyl-beta-D-mannosaminyltransferase, gene tarA (SAOUHSC_00640), UniProt Q2G2L3, EC 2.4.1.187
  UDP-N-acetyl-alpha-D-mannosamine + N-acetyl-alpha-D-glucosaminyl-di-trans,octa-cis-undecaprenyl diphosphate = N-acetyl-beta-D-mannosaminyl-(1->4)-N-acetyl-alpha-D-glucosaminyl di-trans,octa-cis-undecaprenyl diphosphate + UDP + H(+) [RHEA:16053] PMID:18215769
  Evidence for the pathway: experimental (PMID:18215769, PMID:19376878)
Member: Teichoic acid glycerol-phosphate primase, gene tarB (SAOUHSC_00643), UniProt Q2G2X4, EC 2.7.8.44
  N-acetyl-beta-D-mannosaminyl-(1->4)-N-acetyl-alpha-D-glucosaminyl di-trans,octa-cis-undecaprenyl diphosphate + CDP-glycerol = 4-O-[(2R)-glycerylphospho]-N-acetyl-beta-D-mannosaminyl-(1->4)-N-acetyl-alpha-D-glucosaminyl di-trans,octa-cis-undecaprenyl diphosphate + CMP + H(+) [RHEA:33815] PMID:18215769
  Location: Cell membrane; Peripheral membrane protein; Cytoplasmic side
  Function: Catalyzes the addition of a single glycerol phosphate residue to the prenoldiphosphate-linked disaccharide.
  Evidence for the pathway: curator inference (PMID:18215769)
Member: Glycerol-3-phosphate cytidylyltransferase, gene tarD (SAOUHSC_00645), UniProt Q2G2X2, EC 2.7.7.39
  sn-glycerol 3-phosphate + CTP + H(+) = CDP-glycerol + diphosphate [RHEA:13361] PMID:12637027
  Location: Cytoplasm
  Evidence for the pathway: curator inference (PMID:12637027)
Member: Teichoic acid glycerol-phosphate transferase, gene tarF (SAOUHSC_00223), UniProt Q2G1C1, EC 2.7.8.45
  4-O-[(2R)-glycerylphospho]-N-acetyl-beta-D-mannosaminyl-(1->4)-N-acetyl-alpha-D-glucosaminyl di-trans,octa-cis-undecaprenyl diphosphate + CDP-glycerol = 4-O-[di(2R)-glycerylphospho]-N-acetyl-beta-D-mannosaminyl-(1->4)-N-acetyl-alpha-D-glucosaminyl di-trans,octa-cis-undecaprenyl diphosphate + CMP + H(+) [RHEA:50880] PMID:18215769
  Location: Cell membrane; Peripheral membrane protein
  Evidence for the pathway: curator inference (PMID:18215769)
Member: Ribitol-5-phosphate cytidylyltransferase 1, gene tarI (SAOUHSC_00225), UniProt Q2G1C0, EC 2.7.7.40
  D-ribitol 5-phosphate + CTP + H(+) = CDP-L-ribitol + diphosphate [RHEA:12456] PMID:15362865
  Evidence for the pathway: curator inference (PMID:15362865)
Member: Ribitol-5-phosphate cytidylyltransferase 2, gene tarI' (SAOUHSC_00220), UniProt Q2G2C4, EC 2.7.7.40
  D-ribitol 5-phosphate + CTP + H(+) = CDP-L-ribitol + diphosphate [RHEA:12456] PMID:18556787
  Evidence for the pathway: experimental (PMID:18556787)
Member: Ribulose-5-phosphate reductase 1, gene tarJ (SAOUHSC_00226), UniProt Q2G1B9, EC 1.1.1.405
  D-ribitol 5-phosphate + NADP(+) = D-ribulose 5-phosphate + NADPH + H(+) [RHEA:19921] PMID:15362865
  Cofactors: Zn(2+)
  Evidence for the pathway: curator inference (PMID:15362865)
Member: Ribulose-5-phosphate reductase 2, gene tarJ' (SAOUHSC_00221), UniProt Q2G1C4, EC 1.1.1.405
  D-ribitol 5-phosphate + NADP(+) = D-ribulose 5-phosphate + NADPH + H(+) [RHEA:19921] PMID:18556787
  Cofactors: Zn(2+)
  Evidence for the pathway: experimental (PMID:18556787)
Member: Teichoic acid ribitol-phosphate polymerase TarK, gene tarK (SAOUHSC_00222), UniProt Q2G1C2, EC 2.7.8.14
  4-O-[di(2R)-glycerylphospho]-N-acetyl-beta-D-mannosaminyl-(1->4)-N-acetyl-alpha-D-glucosaminyl di-trans,octa-cis-undecaprenyl diphosphate + n CDP-L-ribitol = 4-O-[(D-ribitylphospho)(n)-di{(2R)-glycerylphospho}]-N-acetyl-beta-D-mannosaminyl-(1->4)-N-acetyl-alpha-D-glucosaminyl di-trans,octa-cis-undecaprenyl diphosphate + n CMP + n H(+) [RHEA:13353] PMID:18556787, PMID:21035733
  Location: Cell membrane; Peripheral membrane protein
  Function: Can catalyze the polymerization of the main chain of the major teichoic acid by sequential transfer of ribitol phosphate units from CDP-ribitol to the second glycerol phosphate attached to the disaccharide linkage unit.
  Evidence for the pathway: curator inference
Member: Teichoic acid ribitol-phosphate polymerase TarL, gene tarL (SAOUHSC_00227), UniProt Q2G1B8, EC 2.7.8.14
  4-O-[di(2R)-glycerylphospho]-N-acetyl-beta-D-mannosaminyl-(1->4)-N-acetyl-alpha-D-glucosaminyl di-trans,octa-cis-undecaprenyl diphosphate + n CDP-L-ribitol = 4-O-[(D-ribitylphospho)(n)-di{(2R)-glycerylphospho}]-N-acetyl-beta-D-mannosaminyl-(1->4)-N-acetyl-alpha-D-glucosaminyl di-trans,octa-cis-undecaprenyl diphosphate + n CMP + n H(+) [RHEA:13353] PMID:18215769, PMID:18556787, PMID:21035733
  Location: Cell membrane; Peripheral membrane protein
  Function: Responsible for the polymerization of the main chain of the major teichoic acid by sequential transfer of ribitol phosphate units from CDP-ribitol to the second glycerol phosphate attached to the disaccharide linkage unit. Synthesizes polymers of more than 40 ribitol phosphate units in length.
  Evidence for the pathway: experimental (PMID:18215769)
